Schematic diagram of CaMKII regulates Notch1 signaling through proteasomal degradation of SMRT
Wnt5a Controls Notch1 Signaling through CaMKII-mediated Degradation of the SMRT Corepressor Protein . Eun-Jung Ann, et al. J Biol Chem. 2012 Oct 26;287(44):36814-36829. PMC3481284, F8

Schematic diagram of CaMKII regulates Notch1 signaling through proteasomal degradation of SMRT. Frizzled (Fz), and Ror1/2 that mediates Wnt5a/Ca2+signaling has not yet been elucidated, however, the formation of a trimeric complex with Fz and Ror1/2 and the PDZ domain-mediated binding with dishevelled (Dvl) could be important. In this study, we evaluated that the mechanism by which Wnt up-regulates Notch1 target genes. We demonstrated that Wnt5a induced CaMKII enhances Notch transcriptional activity. CaMKII physically interacts with SMRT and disrupts the SMRT-RBP-Jk transcription complex through degradation of SMRT. Dissociation of SMRT from RBP-Jk induced by CaMKII activates Hes1 and Hes5 transcriptional activity. Furthermore, CaMKII can phosphorylate SMRT and activate the Notch1 signaling pathway. The kinase activity of CaMKII is necessary for up-regulation of the transcription activity of Notch1 target genes. The results of this study suggest that CaMKII is a crucial regulator for signal cross-talk between Wnt5a and Notch signaling via down-regulation of the SMRT protein level.

Candidate Mus musculus genes, from OCR of the figure and alias matching: Wnt5a, Notch1, Hes1, Hey1, Hes5
